# Nicardipine hydrochloride (JP18/USAN)
KEGG drug D00617
Also called: Cardene (TN)

Properties:
Formula: C26H29N3O6. HCl
Exact mass: 515.1823
Mol weight: 515.98

Efficacy:
Antihypertensive, Vasodilator, Calcium channel blocker

Diseases:
Hypertension

Targets:
CACNA1-L

Pathways of the targets:
Calcium signaling pathway (hsa04020)
Cardiac muscle contraction (hsa04260)
Adrenergic signaling in cardiomyocytes (hsa04261)
Vascular smooth muscle contraction (hsa04270)

Metabolism:
Enzyme: CYP3A4

Class:
Cardiovascular agent
DG01575  Calcium channel blocker
DG01496  Calcium channel L type blocker
DG03231  Antihypertensive
DG01928  Dihydropyridine calcium channel blocker
Metabolizing enzyme substrate
DG01633  CYP3A/CYP3A4 substrate
DG02913  CYP3A4 substrate

Products:
NICARDIPINE HYDROCHLORIDE (ANI Pharmaceuticals), NICARDIPINE HYDROCHLORIDE (American Regent), NICARDIPINE HYDROCHLORIDE (Amneal Pharmaceuticals LLC), NICARDIPINE HYDROCHLORIDE (Amneal Pharmaceuticals NY LLC), NICARDIPINE HYDROCHLORIDE (Archis Pharma LLC), NICARDIPINE HYDROCHLORIDE (Armas Pharmaceuticals), NICARDIPINE HYDROCHLORIDE (Bionpharma), NICARDIPINE HYDROCHLORIDE (Burel Pharmaceuticals), NICARDIPINE HYDROCHLORIDE (Chengdu Shuode Pharmaceutical), NICARDIPINE HYDROCHLORIDE (Cipla USA), NICARDIPINE HYDROCHLORIDE (Civica), NICARDIPINE HYDROCHLORIDE (Epic Pharma), NICARDIPINE HYDROCHLORIDE (Eugia US LLC), NICARDIPINE HYDROCHLORIDE (Eugia US LLC), NICARDIPINE HYDROCHLORIDE (Fresenius Kabi USA), NICARDIPINE HYDROCHLORIDE (Glenmark Pharmaceuticals), NICARDIPINE HYDROCHLORIDE (Micro Labs Limited), NICARDIPINE HYDROCHLORIDE (PuraCap Laboratories LLC dba Blu Pharmaceuticals), NICARDIPINE HYDROCHLORIDE (SKG Pharma), NICARDIPINE HYDROCHLORIDE (Wockhardt USA LLC.)

Classification:
Anatomical Therapeutic Chemical (ATC) classification > C CARDIOVASCULAR SYSTEM > C08 CALCIUM CHANNEL BLOCKERS > C08C SELECTIVE CALCIUM CHANNEL BLOCKERS WITH MAINLY VASCULAR EFFECTS > C08CA Dihydropyridine derivatives > C08CA04 Nicardipine
USP drug classification > Cardiovascular Agents > Calcium Channel Blocking Agents, Dihydropyridines > Nicardipine
Therapeutic category of drugs in Japan > 2  Agents affecting individual organs > 21  Cardiovascular agents > 214  Antihypertensives > 2149  Others
Drug groups > Cardiovascular agent > DG01575  Calcium channel blocker > DG01496  Calcium channel L type blocker > DG00323  Nicardipine
Drug groups > Cardiovascular agent > DG03231  Antihypertensive > DG01928  Dihydropyridine calcium channel blocker > DG00323  Nicardipine
Drug groups > Metabolizing enzyme substrate > DG01633  CYP3A/CYP3A4 substrate > DG02913  CYP3A4 substrate > DG00323  Nicardipine
Drug classes > Cardiovascular agent > DG01928  Dihydropyridine calcium channel blocker
Drug classes > Cardiovascular agent > DG03231  Antihypertensive
Target-based classification of drugs > Ion channels > Voltage-gated ion channels > Calcium channels > CACNA1-L
Drugs listed in the Japanese Pharmacopoeia > Chemicals
Drug metabolizing enzymes and transporters [br08309.html] > Drug metabolizing enzymes

Comment:
Dihydropyridine derivative
Therapeutic category: 2149
ATC code: C08CA04
Chemical structure group: DG00323
Product (DG00323): D00617<JP/US>

Cross-references:
CAS: 54527-84-3
PubChem: 7847683
ChEBI: 7551
LigandBox: D00617
NIKKAJI: J245.477G
